Relations of Homo sapiens TGM3 in HumanCyc, through Pathway Commons
The pairs below are inferred automatically from reactions and complexes. Any citations are for those, not for the pair itself.

TGM3 catalyses a step that follows the step catalysed by ABHD14B [PMID 31478652]; PARK7 [PMID 25416785].
TGM3 catalyses a step that precedes the step catalysed by CPS1 [PMID 6249820, 7248316]; GLUL [PMID 8551033, 9359847]; GMPR; GMPR2; GNPDA1; GNPDA2.
TGM3 controls consumption of L-glutaminyl-peptide.
TGM3 controls production of ammonium.